Macrophages activated by the classical pathway act as inflammation inducers and are called M1
Regenerative potential of the cartilaginous tissue in mesenchymal stem cells: update, limitations, and challenges. Ivana Beatrice Mânica da Cruz, et al. Rev Bras Ortop. 2017 Jan-Feb;52(1):2-10. PMC5290078, F2

Macrophages activated by the classical pathway act as inflammation inducers and are called M1. These macrophages produce high levels of IL-2 and low levels of IL-10. Studies have also shown that the activation of macrophages is dependent on the stimulation of inflammatory cytokines produced by helper lymphocytes or NK cells, in particular gamma interferon (INFγ). The activated macrophages that have microbial and tumoricidal activity are characterized by secreting large amounts of cytokines and proinflammatory mediators. In this inflammatory response, these macrophages release proinflammatory cytokines, such as IL-1, IL-6, TNFα, and also produce reactive oxygen species (ROS) such as superoxide anion and hydrogen peroxide, as well as reactive intermediates, such as nitric oxide. Shortly after phagocytosis, the macrophages die by programmed cell death, known as apoptosis. The “alternative activation” involves the stimulation of macrophages by molecules such as the interleukins IL-4 and IL-13, which leads to an increase in IL-10 anti-inflammatory cytokine levels and induces tissue repair (anti-inflammatory response). In the body, the proinflammatory immune response is usually followed by an anti-inflammatory immune response. This is important for tissue repair after a microbial infection or physical injury. The imbalance between the two responses can lead to chronic diseases such as osteoarthritis.
